Ortholog: cation-transporting P-type ATPase G
KEGG ortholog K12954
Symbol: ctpG
EC: 7.2.2.-

Functional classification:
- KEGG Orthology (KO) > Not Included in Pathway or Brite > Unclassified: metabolism > Enzymes with EC numbers

Genes in model organisms:
- Mycobacterium tuberculosis H37Rv: ctpG

Cross-references:
- COG: COG2217
- GO: 0019829
- TC: 3.A.3
